VPS36 (SGD:S000004409)
GO-CAM causal activity model. Organism: Saccharomyces cerevisiae S288C.

Annotated activities:
- VPS36 acts in protein targeting to vacuole [PMID 12194858]
- VPS36 acts in negative regulation of transcription by RNA polymerase II (happens during cellular response to glucose stimulus) [PMID 11278625]
- VPS36 acts in macroautophagy [PMID 17428789]
- VPS36 acts in protein retention in Golgi apparatus [PMID 8649377]
- VPS36 acts in ATP export [PMID 26585826]
- VPS36 acts in cytoplasm to vacuole targeting by the Cvt pathway [PMID 19793921]
- VPS36 has ubiquitin binding [PMID 15029239]
- VPS36 has zinc ion binding [PMID 30358795]
Other statements:
- VPS36 (part of ESCRT II complex) [PMID 12194858]